arachidonate biosynthesis I (6-desaturase, lower eukaryotes)

14 reactions in ModelSEED biochemistry, ordered through shared intermediates.

1. RXN-11680.c (rxn22047): O2 + Linoleate + Donor-H2 <=> 2 H2O + Gamolenic acid + Acceptor. EC 1.14.19.-
2. RXN-12777.c (rxn23172): Malonyl-CoA + Malonyl-acyl-carrierprotein- + a gamma linolenoyl [acp] <=> CO2 + ACP + 3-oxo-dihomo gamma linolenoyl-[acp]
3. RXN-12968.c (rxn23280): H+ + 3-oxo-dihomo gamma linolenoyl-[acp] + NADH-P-OR-NOP <=> 3-hydroxy-dihomo gamma linolenoyl [acp] + NAD-P-OR-NOP. EC 1.1.1.100
4. RXN-12969.c (rxn23281): 3-hydroxy-dihomo gamma linolenoyl [acp] <=> H2O + dihomo gamma linolenoyl-2-enoyl [acp]. EC 4.2.1.-
5. RXN-12971.c (rxn23282): NADH + H+ + dihomo gamma linolenoyl-2-enoyl [acp] <=> NAD + a dihomo gamma linolenoyl [acp]. EC 1.3.1.-
6. di-homo-gamma-linolenate delta5 desaturase (rxn24837): O2 + 8,11,14-Icosatrienoate + Donor-H2 <=> 2 H2O + Arachidonate + Acceptor. EC 1.14.19.-
7. 3-oxo-dihomo gamma linolenoyl-[acp] synthase (rxn45152): H+ + Malonyl-CoA + gamma-Linolenoyl-CoA <=> CoA + CO2 + 3-oxo-dihomo gamma-linolenoyl-CoA
8. unnamed reaction (rxn41736): H+ + NADH-P-OR-NOP + 3-oxo-dihomo gamma-linolenoyl-CoA <=> NAD-P-OR-NOP + 3-hydroxy-dihomo gamma-linolenoyl-CoA
9. unnamed reaction (rxn44384): 3-hydroxy-dihomo gamma-linolenoyl-CoA <=> H2O + dihomo gamma-linolenoyl-2-enoyl-CoA. dG'0 0.6 +/- 0.4 kcal/mol (eQuilibrator)
10. unnamed reaction (rxn46632): NADH + H+ + dihomo gamma-linolenoyl-2-enoyl-CoA => NAD + 8,11,14-Icosatrienoyl-CoA. dG'0 -15.5 +/- 0.4 kcal/mol (eQuilibrator)
11. unnamed reaction (rxn47705): H+ + 8,11,14-Icosatrienoyl-CoA + RH <=> CoA + CPD-17283
12. di-homo-gamma-linolenate delta5 desaturase (rxn42560): O2 + 2 H+ + 2 FERROCYTOCHROME-B5 + CPD-17283 <=> 2 H2O + 2 FERRICYTOCHROME-B5 + CPD-17284. EC 1.14.19.30
13. unnamed reaction (rxn46725): H+ + gamma-Linolenoyl-CoA + RH <=> CoA + Gamma-linolenoyl-groups
14. unnamed reaction (rxn47027): O2 + 2 H+ + 2 FERROCYTOCHROME-B5 + Linoleoyl-groups <=> 2 H2O + 2 FERRICYTOCHROME-B5 + Gamma-linolenoyl-groups

Classes: Arachidonate Biosynthesis; Polyunsaturated Fatty Acid Biosynthesis; Unsaturated Fatty Acid Biosynthesis; Fatty Acid Biosynthesis; Fatty Acid and Lipid Biosynthesis